Pathway figure: Actin and myosins in mammalian autophagy
Paper: Myosins, Actin and Autophagy. Antonina J. Kruppa, et al. Traffic. 2016 Aug;17(8):878-890. PMC4957615, F1
Candidate Homo sapiens genes, from OCR of the figure and alias matching: TAX1BP1, OPTN, MYO6, C3, MYO1C, WHAMM

Caption: The role of actin and myosins in mammalian autophagy. This schematic diagram depicts the stages at which myosin motors and the actin cytoskeleton are thought to act in the autophagy pathway. Stage 1a (Initiation): Under conditions of low nutrients or stress, which is sensed by mTORC1 or AMPK, the ULK complex initiates autophagosome biogenesis. The ULK complex targets a class III PI3K complex that produces PI3P on omegasomes. Stage 1b (Expansion): NMM2A mini‐filaments and the actin cytoskeleton regulated by the WASH complex are important for the formation of ATG9 vesicles that cycle between the TGN and endosomes, and together with several other membrane sources contribute to expansion of the phagophore. The actin nucleator, ARP2/3, and nucleation promoting factors, such as WHAMM, induce a scaffold of branched actin networks inside the growing phagophore dome. The MYO6 adaptors and autophagy receptors – TAX1BP1, NDP52 and OPTN – may form the bridge between ubiquitinated bacteria or mitochondria and LC3 on the phagophore membrane. Stage 2 (Closure and maturation): LC3 is required for elongation of the phagophore and the closed autophagosome undergoes further maturation by fusion with endosomal compartments delivered by MYO6, which binds to endosomes via its adaptor protein, TOM1. MYO6 and associated endosomal cargo may be recruited to autophagosomal membranes by binding to autophagy receptors. WHAMM‐dependent actin comet tail formation and stabilization by cortactin leads to movement of autophagosomes. Stage 3 (Autophagosome‐lysosome fusion and degradation): Autophagosomes fuse with lysosomes and the content is degraded by hydrolytic enzymes. Autolysosome formation requires the correct lipid composition of the individual organelles, which involves MYO1C‐dependent cholesterol‐enriched lipid raft trafficking, and a cortactin‐dependent remodelling of the F‐actin network.
